oxybutynin
Type: synthetic organic, approved drug

Targets:
M1 receptor [CHRM1] (antagonist; pKi 8.6; human; PMID 22243489, 20590605)
M1 receptor [Chrm1] (antagonist, non-selective; pKi 8.2; rat; PMID 16220976)
M2 receptor [CHRM2] (antagonist, non-selective; pKi 7.9-8.1; human; PMID 22243489, 20590605)
M2 receptor [CHRM2] (antagonist, inverse agonist; pKi 7.9; human; PMID 22243489)
M3 receptor [CHRM3] (antagonist; pKi 8.8; human; PMID 22243489, 20590605)
M4 receptor [CHRM4] (antagonist, non-selective; pKi 8.4-8.7; human; PMID 22243489, 20590605)
M5 receptor [CHRM5] (antagonist, non-selective; pKi 7.9; human; PMID 22243489, 20590605)